Reaction: (R)-Hemiketal <=> (R)-DNPA + H2O
KEGG reaction R09311

[Equation]
(R)-Hemiketal <=> (R)-DNPA + H2O

[Compounds]
- H2O (C00001, H2O)
- (R)-Hemiketal (C18357, C16H15O5SR)
- (R)-DNPA (C18835, C16H14O5)

[Pathways]
- Biosynthesis of type II polyketide products (map01057)
- Biosynthesis of secondary metabolites (map01110)
